MNXR206178: reaction in the MetaNetX namespace

Reaction: Phenobarbital O-Glucuronide (MNXM1560692) [side 1] + H(+) (MNXM1) [side 1] + ADP (MNXM40333) [side 1] + phosphate (MNXM9) [side 1] = Phenobarbital O-Glucuronide (MNXM1560692) [side 2] + ATP (MNXM3) [side 1] + H2O (WATER) [side 1]
Mass and charge balanced. Transport between compartments.
Compounds:
- Phenobarbital O-Glucuronide (MNXM1560692; vmhM:oh_pbl_glc), C18H18N2O10, charge -2, SMILES CCC1(C2=CC=C(OC3O[C@H](C(=O)[O-])[C@@H](O)[C@H](O)[C@H]3O)C=C2)C([O-])=NC(=O)N=C1O
- H(+) (MNXM1; mnx:PROTON), H, charge 1, SMILES [H+]
- ADP (MNXM40333; chebi:456216), C10H12N5O10P2, charge -3, SMILES NC1=NC=NC2=C1N=CN2[C@@H]1O[C@H](COP(=O)([O-])OP(=O)([O-])[O-])[C@@H](O)[C@H]1O
- phosphate (MNXM9; chebi:43474), HO4P, charge -2, SMILES [H]OP(=O)([O-])[O-]
- ATP (MNXM3; chebi:30616), C10H12N5O13P3, charge -4, SMILES NC1=NC=NC2=C1N=CN2[C@@H]1O[C@H](COP(=O)([O-])OP(=O)([O-])OP(=O)([O-])[O-])[C@@H](O)[C@H]1O
- H2O (WATER; mnx:WATER), H2O, charge 0, SMILES [H]O[H]

The same reaction in each source database:
- VMH OH_PBL_GLCabc: Water [cytosol] + ATP [cytosol] + Phenobarbital O-Glucuronide [extracellular] => h [cytosol] + ADP [cytosol] + hydrogenphosphate [cytosol] + Phenobarbital O-Glucuronide [cytosol]
